N-glucosaminyl-3-amino-5-hydroxybenzoyl-[acyl-carrier protein] (cpd48838) in ModelSEED biochemistry

formula C27H43N5O14PR2S, charge 1; SMILES *[NH2+][C@@H](COP(=O)([O-])OCC(C)(C)[C@@H](O)C(=O)NCCC(=O)NCCSC(=O)c1cc(O)cc(N[C@H]2O[C@H](CO)[C@@H](O)[C@H](O)[C@H]2[NH3+])c1)C(*)=O

MetaCyc N-Glucosaminyl-AHBA-ACP

Formed in:
- UDP-glucosamine + 3-amino-5-hydroxybenzoyl-[acyl-carrier protein] <=> UDP + H+ + N-glucosaminyl-3-amino-5-hydroxybenzoyl-[acyl-carrier protein] (rxn57720)
Consumed in:
- Donor-H2 + N-glucosaminyl-3-amino-5-hydroxybenzoyl-[acyl-carrier protein] <=> Acceptor + 3-{[(2S,3S,4S,5R)-2-amino-3,4,5,6-tetrahydroxyhexyl]amino}-5-hydroxybenzoyl-[acp] (rxn57998)